A drug

## Properties
- Formula: C33H29F2N5O4S. C4H6O5
- Exact mass: 763.2124
- Mol weight: 763.76

## Efficacy
- Antineoplastic, Receptor tyrosine kinase inhibitor

## Targets
- AXL
- MET
- EPHA1
- EPHA2
- EPHB1
- EPHB2
- EPHB4
- PDGFR
- VEGFR1 (FLT1)
- VEGFR2 (KDR)
- VEGFR3 (FLT4)

## Pathways of the targets
- MAPK signaling pathway (hsa04010)
- PI3K-Akt signaling pathway (hsa04151)
- Pathways in cancer (hsa05200)

## Class
- Antineoplastic
- DG01918  Tyrosine kinase inhibitor
- DG01917  Receptor tyrosine kinase inhibitor

This drug is Sitravatinib malate (USAN).
KEGG drug D11541

## Classification
- Anatomical Therapeutic Chemical (ATC) classification > L ANTINEOPLASTIC AND IMMUNOMODULATING AGENTS > L01 ANTINEOPLASTIC AGENTS > L01E PROTEIN KINASE INHIBITORS > L01EX Other protein kinase inhibitors > L01EX26 Sitravatinib
- Drug groups > Antineoplastic > DG01918  Tyrosine kinase inhibitor > DG01917  Receptor tyrosine kinase inhibitor > DG03045  Sitravatinib
- Target-based classification of drugs > Protein kinases > Receptor tyrosine kinases (RTK) > PDGFR family > PDGFR
- Target-based classification of drugs > Protein kinases > Receptor tyrosine kinases (RTK) > VEGFR family > VEGFR1 (FLT1)
- Target-based classification of drugs > Protein kinases > Receptor tyrosine kinases (RTK) > VEGFR family > VEGFR2 (KDR)
- Target-based classification of drugs > Protein kinases > Receptor tyrosine kinases (RTK) > VEGFR family > VEGFR3 (FLT4)
- Target-based classification of drugs > Protein kinases > Receptor tyrosine kinases (RTK) > MET family > MET
- Target-based classification of drugs > Protein kinases > Receptor tyrosine kinases (RTK) > EPH family > EPHA1
- Target-based classification of drugs > Protein kinases > Receptor tyrosine kinases (RTK) > EPH family > EPHA2
- Target-based classification of drugs > Protein kinases > Receptor tyrosine kinases (RTK) > EPH family > EPHB1
- Target-based classification of drugs > Protein kinases > Receptor tyrosine kinases (RTK) > EPH family > EPHB2
- Target-based classification of drugs > Protein kinases > Receptor tyrosine kinases (RTK) > EPH family > EPHB4
- Target-based classification of drugs > Protein kinases > Receptor tyrosine kinases (RTK) > AXL family > AXL

## Comment
- ATC code: L01EX26
- Chemical structure group: DG03045

## Cross-references
- CAS: 2244864-88-6
- PubChem: 384585517
